Organism: Homo sapiens
Modification: phosphorylation

Substrates and sites (the sources may list a subunit or partner of the modifying enzyme):
APC: Ser1279 [HPRD, KEA, PhosphoSite, phosphoELM; PMID 11487578]; Ser1392 [HPRD, KEA, PhosphoSite, phosphoELM; PMID 11487578]
BECN1: Thr406 [PhosphoSite]; Ser409 [PhosphoSite]
BID: Thr59 [KEA; PMID 11583622]; Ser64 [KEA; PMID 11583622]; Thr105 [HPRD, KEA, PhosphoSite, phosphoELM; PMID 11583622]; Ser110 [HPRD, KEA, phosphoELM; PMID 11583622]
CDK5: Ser159 [HPRD, KEA, PhosphoSite, phosphoELM; PMID 10500146]
CERT1: Ser132 [PhosphoSite, SIGNOR; PMID 19005213]; Ser260 [HPRD, PhosphoSite]
CSNK1E: Ser323 [HPRD, KEA, PhosphoSite, phosphoELM; PMID 10542239]; Thr325 [HPRD, KEA, PhosphoSite, phosphoELM; PMID 10542239]; Thr334 [HPRD, KEA, PhosphoSite, phosphoELM; PMID 10542239]; Thr337 [HPRD, KEA, PhosphoSite, phosphoELM; PMID 10542239]; Ser368 [HPRD, KEA, PhosphoSite, phosphoELM; PMID 10542239]; Ser405 [HPRD, KEA, PhosphoSite, phosphoELM; PMID 10542239]; Thr407 [HPRD, KEA, PhosphoSite, phosphoELM; PMID 10542239]; Ser408 [HPRD, KEA, PhosphoSite, phosphoELM; PMID 10542239]
CTNNB1: Ser45 [HPRD, KEA, PhosphoSite, phosphoELM; PMID 11818547, 11955436, 12000790, 12114015]
IRS4: Ser859 [PhosphoSite, SIGNOR; PMID 30026872]
LYN: Ser13 [PhosphoSite, SIGNOR; PMID 33004926]
NFATC3: Thr204 [HPRD, KEA, PhosphoSite, phosphoELM; PMID 9630228]; Ser207 [HPRD, KEA, PhosphoSite, phosphoELM; PMID 9630228]; Thr210 [HPRD, KEA, PhosphoSite, phosphoELM; PMID 9630228]; Ser211 [HPRD, KEA, PhosphoSite, phosphoELM; PMID 9630228]; Ser215 [HPRD, KEA, PhosphoSite, phosphoELM; PMID 9630228]
PSEN2: Ser7 [HPRD, KEA, PhosphoSite, phosphoELM; PMID 8972483]; Ser9 [HPRD, KEA, PhosphoSite, phosphoELM; PMID 8972483]; Ser19 [HPRD, KEA, PhosphoSite, phosphoELM; PMID 8972483]
SLC18A2: Ser511 [HPRD, KEA, PhosphoSite, phosphoELM; PMID 9045708]; Ser513 [HPRD, KEA, PhosphoSite, phosphoELM; PMID 9045708]
SMAD3: Ser418 [PhosphoSite, REACH, SIGNOR; PMID 18794808]
TP53: Thr18 [HPRD, KEA, NCI-PID, PhosphoSite, phosphoELM; PMID 10606744, 10673501, 10747897, 10951572, 11551930, 11709713, 11883897, 10734067]
YWHAQ: Ser232 [HPRD, KEA, PhosphoSite, phosphoELM; PMID 16045749, 17081983, 9360956, 98030561]

Enzyme: CSNK1G2
Protein name: Casein kinase I isoform gamma-2